H2BC21: pathway-derived functional interactions
Reactome functional interaction network. Organism: Homo sapiens.

- H2BC21 is acted on by [catalysis] ATF2.
- H2BC21 is acted on by [expression control] POU2F1.